MNXR199207: reaction in the MetaNetX namespace

Reaction: UDP + 3-O-{alpha-L-Rha-(1->3)-[beta-D-Gal-(1->2)]-beta-D-GlcA}-quillaic acid beta-D-Xyl-(1->3)-beta-D-Xyl-(1->4)-alpha-L-Rha-(1->2)-beta-D-Fuc ester + H(+) = UDP-alpha-D-xylose + 3-O-{alpha-L-Rha-(1->3)-[beta-D-Gal-(1->2)]-beta-D-GlcA}-quillaic acid beta-D-Xyl-(1->4)-alpha-L-Rha-(1->2)-beta-D-Fuc ester
Mass and charge balanced.
Compounds:
- UDP (MNXM1102128; chebi:58223), C9H11N2O12P2, charge -3, SMILES O=C1C=CN([C@@H]2O[C@H](COP(=O)([O-])OP(=O)([O-])[O-])[C@@H](O)[C@H]2O)C(=O)N1
- 3-O-{alpha-L-Rha-(1->3)-[beta-D-Gal-(1->2)]-beta-D-GlcA}-quillaic acid beta-D-Xyl-(1->3)-beta-D-Xyl-(1->4)-alpha-L-Rha-(1->2)-beta-D-Fuc ester (MNXM1413223; chebi:234178), C70H109O36, charge -1, SMILES C[C@@H]1O[C@@H](O[C@H]2[C@H](O)[C@@H](C(=O)[O-])O[C@@H](O[C@H]3CC[C@]4(C)[C@H]5CC=C6[C@@H]7CC(C)(C)CC[C@]7(C(=O)O[C@@H]7O[C@H](C)[C@H](O)[C@H](O)[C@H]7O[C@@H]7O[C@@H](C)[C@H](O[C@@H]8OC[C@@H](O)[C@H](O[C@@H]9OC[C@@H](O)[C@H](O)[C@H]9O)[C@H]8O)[C@@H](O)[C@H]7O)[C@H](O)C[C@@]6(C)[C@]5(C)CC[C@H]4[C@]3(C)C=O)[C@@H]2O[C@@H]2O[C@H](CO)[C@H](O)[C@H](O)[C@H]2O)[C@H](O)[C@H](O)[C@H]1O
- H(+) (MNXM1; mnx:PROTON), H, charge 1, SMILES [H+]
- UDP-alpha-D-xylose (MNXM1363954; chebi:57632), C14H20N2O16P2, charge -2, SMILES O=C1C=CN([C@@H]2O[C@H](COP(=O)([O-])OP(=O)([O-])O[C@H]3OC[C@@H](O)[C@H](O)[C@H]3O)[C@@H](O)[C@H]2O)C(=O)N1
- 3-O-{alpha-L-Rha-(1->3)-[beta-D-Gal-(1->2)]-beta-D-GlcA}-quillaic acid beta-D-Xyl-(1->4)-alpha-L-Rha-(1->2)-beta-D-Fuc ester (MNXM1413224; chebi:234179), C65H101O32, charge -1, SMILES C[C@@H]1O[C@@H](O[C@H]2[C@H](O)[C@@H](C(=O)[O-])O[C@@H](O[C@H]3CC[C@]4(C)[C@H]5CC=C6[C@@H]7CC(C)(C)CC[C@]7(C(=O)O[C@@H]7O[C@H](C)[C@H](O)[C@H](O)[C@H]7O[C@@H]7O[C@@H](C)[C@H](O[C@@H]8OC[C@@H](O)[C@H](O)[C@H]8O)[C@@H](O)[C@H]7O)[C@H](O)C[C@@]6(C)[C@]5(C)CC[C@H]4[C@]3(C)C=O)[C@@H]2O[C@@H]2O[C@H](CO)[C@H](O)[C@H](O)[C@H]2O)[C@H](O)[C@H](O)[C@H]1O
EC numbers: 2.4.2.-

The same reaction in each source database:
- KEGG R13164: Quillaic acid 3-O-alpha-L-rhamnosyl-1,3-(beta-D-galactosyl-1,2)-beta-D-glucuronide-28-O-beta-D-xylosyl-1,4-alpha-L-rhamnosyl-1,2-beta-D-fucoside + UDP-D-xylose <=> Quillaic acid 3-O-alpha-L-rhamnosyl-1,3-(beta-D-galactosyl-1,2)-beta-D-glucuronide-28-O-beta-D-xylosyl-1,3-beta-D-xylosyl-1,4-alpha-L-rhamnosyl-1,2-beta-D-fucoside + UDP
